Organism: Homo sapiens
Source: CORUM
Cell line: HEK293 cells
Purification: experimental interaction detection; blue native page
Reference: PMID 23940371

Subunits (3):
- NAIP (NLR family apoptosis inhibitory protein): Baculoviral IAP repeat-containing protein 1
- CASP1 (caspase 1): Caspase-1
- NLRC4 (NLR family CARD domain containing 4): NLR family CARD domain-containing protein 4

Complex: NAIP-NLRC4 inflammasome
NAIP mediates recognition of bacterial T3SS needle proteins to stimulate NLRC4 inflammasome activation. For all of the five needle proteins assayed, hNAIP knock-down reduced caspase-1 activation (PMID: 23940371). NLRC4 is able to directly interact with and activate pro-Caspase-1 independently of ASC (PYCARD). Nevertheless, ASC greatly enhances the efficiency of NLRC4-mediated cytokine processing (PMID: 21147462, 20603313). The NLRC4 inflammasome plays an important role in facilitating the clearance of bacterial enteric pathogens (PMID:29247997). Inflammasome reconstitution assay showed that pro-Casp1 is an essential subunit of the inflammasome complex.
Synonyms: NAIP-NLRC4-CASP1 complex
Functions: pattern recognition receptor signaling pathway; positive regulation of interleukin-1 beta production; defense response to bacterium; innate immune response; regulation of inflammatory response; canonical inflammasome complex; positive regulation of pyroptotic inflammatory response
